MNXR193470: RING-type E3 ubiquitin transferase (cysteine targeting)

Reaction: a [protein]-S-ubiquitinyl-L-cysteine + an [E2 ubiquitin-conjugating enzyme]-L-cysteine = an [E2 ubiquitin-conjugating enzyme]-S-ubiquitinyl-L-cysteine + [Protein]-L-cysteine
Not balanced or not checked.
Compounds:
- a [protein]-S-ubiquitinyl-L-cysteine (MNXM1134763; metacycM:S-ubiquitinyl-Protein-Cys), C5H7N2O2S*3, charge 0, SMILES [*]NCC(=O)SC[C@H](N[*])C([*])=O
- an [E2 ubiquitin-conjugating enzyme]-L-cysteine (MNXM147038; metacycM:Ubiquitin-carrier-protein-E2-L-cysteine), C3H5NOS*2, charge 0, SMILES [*]N[C@@H](CS)C([*])=O
- an [E2 ubiquitin-conjugating enzyme]-S-ubiquitinyl-L-cysteine (MNXM147042; metacycM:S-ubiquitinyl-UCP-E2-L-cysteine), C5H7N2O2S*3, charge 0, SMILES [*]NCC(=O)SC[C@H](N[*])C([*])=O
- [Protein]-L-cysteine (MNXM73306; keggC:C02743), C4H6N2O2S*2, charge 0, SMILES [*]NC(=O)[C@H](CS)NC([*])=O
EC numbers: 2.3.2.36 (RING-type E3 ubiquitin transferase (cysteine targeting))

The same reaction in each source database:
- MetaCyc RXN-21857: an [E2 ubiquitin-conjugating enzyme]-S-ubiquitinyl-L-cysteine + a [protein]-L-cysteine => an [E2 ubiquitin-conjugating enzyme]-L-cysteine + a [protein]-S-ubiquitinyl-L-cysteine
